Pathway figure: Dissecting the Chloroplast Proteome of the Potato (Solanum Tuberosum L.) and Its Comparison with the Tuber Amyloplast Proteome
Paper: Dissecting the Chloroplast Proteome of the Potato (Solanum Tuberosum L.) and Its Comparison with the Tuber Amyloplast Proteome. Shengxuan Liu, et al. Plants (Basel). 2022 Aug;11(15):1915. PMC9332351, F7
Candidate Homo sapiens genes, from OCR of the figure and alias matching: SS3

Caption: Proposed pathway of starch metabolism in different plastids. The proteins with red markers are unique in chloroplasts or amyloplasts, while these with blue markers are common in chloroplasts and amyloplasts. In the chloroplast, the Calvin–Benson cycle generates photoassimilates, including F6P and Triose-p. F6P can be converted to G1P in two subsequent steps catalyzed by PGI and PGM. G1P serves as the substrate for AGPase for starch biosynthesis. Triose-p can also be exported to the cytosol via the TPT. In the amyloplast, G6P synthesized via cytosolic PGM can be imported into the amyloplast by GPT. The imported G6P is then reconverted into G1P by plastidial PGM and as such can serve as a substrate for starch biosynthesis. F6P, Fructose-6-phosphate; Triose-p, triose-phosphate; TPT, triose-phosphate/phosphate translocator; PGI, phosphoglucoisomerase; G6P, glucose 6-phosphate; G1P, glucose 1-phosphate; PGM, phosphoglucomutase; AGPase, ADP-glucose pyrophosphorylase; SS, starch synthase; GBSS, granule-bound starch synthase; SBE, starch branching enzyme; GWD, glucan, water dikinase; PWD, phosphoglucan, water dikinase; BAM, beta-amylase; AMY, alpha-amylase; SEX4, starch excess 4; LSF, like starch-excess 4; DPE, disproportionating enzyme; PHO, alpha-glucan phosphorylase; GPT, glucose 6-phosphate/phosphate translocator; NTT, nucleotide translocator; pGlcT, plastidic glucose transporter; pSuT, plastidic sugar transporter; MEX, maltose transporter; ESV, early starvation; LESV, like ESV; PTST, protein targeting to starch; ISA, isoamylase-type starch debranching enzymes; SBE, starch branching enzyme; pINV, plastidic invertase. The protein accessions for the corresponding proteins are given in .
